Protein complexes predicted from mass spectrometry experiments, hu.MAP 3.0, confidence level 1 of 6 (1 is the highest)
Organism: Homo sapiens

Complex 03800.1: SPINK2, GCHFR
Complex 03801.1: KIAA0319L, ICOS
Complex 03802.1: CASP1, GAB1, CASP12
Complex 03803.1: HRC, OC90, ZNF101
Complex 03804.1: RAP2B, RAP2C
Complex 03805.1: DCK, PLEKHG2
Complex 03806.1: CPS1, PCK2, DEFB121, KIRREL2, GFM2
Complex 03807.1: RANBP6, IPO7, KNTC1, HOOK2, XPO4, FAM114A2, XPO7
Complex 03808.1: KLHL9, USP25
Complex 03809.1: TMEM63A, AP3S2, SLC75A1, AGTRAP, DNAJB14
Complex 03810.1: KLHL33, PDCD5, TCP1, CCT6A, CCT8, CCT4, TUBA1B, CCT2, CSTF1, KLHDC8A, DNAAF10, TUBD1
Complex 03811.1: POLG, POLG2
Complex 03812.1: IQUB, AIFM2
Complex 03813.1: PAGE1, DDX49
Complex 03814.1: NF1, CD79B, TMTC4, CYBC1
Complex 03815.1: COX7A1, PLGRKT
Complex 03816.1: CS, FBXO45, IGFBP4, INHBE, SPRYD3, NMNAT2, IL25, HEY1
Complex 03817.1: CEP250, MRGBP
Complex 03818.1: GTF2B, PHF6
Complex 03819.1: ULBP3, ULBP1
Complex 03820.1: PPP1R15B, TMPRSS3
Complex 03821.1: SGSM1, ENTR1, CAMSAP3
Complex 03822.1: CTDSPL2, CDC37L1, STK35
Complex 03823.1: MAP7D1, SH3PXD2A, HASPIN
Complex 03824.1: MFSD11, PGM3
Complex 03825.1: MCAM, LAMA4
Complex 03826.1: PCBP4, PPID
Complex 03827.1: USP30, TMEM147, PACC1, NANS
Complex 03828.1: MAN2B1, IDO1
Complex 03829.1: TSNAXIP1, CCDC186
Complex 03830.1: SRGAP3, SPR, ZGRF1
Complex 03831.1: AKAP6, PCP2, TMEM38A
Complex 03832.1: SLC18A1, CLN8
Complex 03833.1: GNB2, Q8WTQ1
Complex 03834.1: CACNA1A, FSCN1
Complex 03835.1: PCYOX1L, PATE1
Complex 03836.1: P68431, MMS22L, UBR7
Complex 03837.1: LIAT1, AGBL3
Complex 03838.1: CRYZL1, PLXNA4
Complex 03839.1: LTA, MSX2, ANKRD40, C1orf94
